ARL2 (ADP-ribosylation factor-like 2)
Signalling relations curated in SPIKE. Organism: Homo sapiens.

Interacts with: TBCD [PMID 18588884]; UNC119 [PMID 18588884]; PDE6D (IP) [PMID 16189514, 18588884]; BSND [PMID 18588884]